The Carboxyl-modified Azocalix[6]Arene (CAC6A) Family (TC 2.B.143)
============================================================

Transporter Classification Database family. Class 2: Electrochemical Potential-driven Transporters; subclass 2.B: Nonribosomally synthesized porters.

The Carboxyl-modified Azocalix[6]Arene (CAC6A) Family Medium-sized cargoes (e.g., drugs, probes, oligopeptides, and growth hormones) seem to be effective transport substrates of this carrier. Pmid Hou et al. 2025 presented a negatively charged single molecular carrier, carboxyl-modified azocalix[6]arene (CAC6A), as a direct transmembrane tool that facilitates the transport of medium-sized cargoes. The cellular uptake pathway of CAC6A was identified using pharmacological inhibitors, and the direct transmembrane transport was confirmed. Further mechanistic transport investigations revealed that the modification group at the upper rim, the cavity size, and the appropriate amphiphilicity of CAC6A promoted direct membrane transport.